tRNA (guanosine(18)-2'-O)-methyltransferase (tRNA guanosine-2'-O-methyltransferase, trmH, UniProt P0AGJ2)

Organism: Escherichia coli K-12
EC: 2.1.1.34

Function:
Involved in tRNA (guanosine-2'-O-)-methyltransferase activity. Specifically methylates guanosine-18 in various tRNAs.

Reactions it takes part in:
tRNA mG18-2'-O-methyltransferase, SAM-dependent => tRNA (guanosine(18)-2'-O)-methyltransferase